Organism: Homo sapiens
Source: Membranome, membrane

Members (1366):
1. 113, ABHD13, ABHD2, ACE, ACE2, ACP3, ACP4, ACVR1, ACVR1B, ACVR1C, ACVR2A, ACVR2B, ACVRL1, ADAM10, ADAM11, ADAM12, ADAM15, ADAM17, ADAM18, ADAM19, ADAM2, ADAM20, ADAM21, ADAM22, ADAM23, ADAM28, ADAM29, ADAM32, ADAM33, ADAM7, ADAM8, ADAM9, AGER, AJAP1, ALCAM, ALK, AMHR2, AMIGO1, AMIGO2, AMIGO3, AMN, ANPEP, ANTXR1, ANTXR2, ANTXRL, AOC2, AOC3, APCDD1, APLP1, APLP2
2. APMAP, APP, AREG, ARL10, ARMH4, ASAH2, ASGR1, ASGR2, ASPHD1, ATP1B1, ATP1B2, ATP1B3, ATP4B, ATRN, ATRNL1, AXL, BACE1, BACE2, BAMBI, BCAM, BMPR1A, BMPR1B, BMPR2, BOC, BRICD5, BSG, BST2, BTC, BTLA, BTN1A1, BTN2A1, BTN2A2, BTN2A3P, BTN3A1, BTN3A2, BTN3A3, BTNL10P, BTNL2, BTNL3, BTNL8, BTNL9, C11orf24, C11orf87, C19orf18, C1orf210, C3orf33, CA12, CA14, CA4, CA9
3. CACHD1, CACNA2D1, CACNA2D2, CACNA2D3, CACNA2D4, CADM1, CADM2, CADM3, CADM4, CATSPERD, CATSPERE, CATSPERG, CBARP, CCPG1, CD101, CD163, CD163L1, CD164, CD164L2, CD180, CD19, CD1A, CD1B, CD1C, CD1D, CD1E, CD2, CD200, CD200R1, CD200R1L, CD207, CD209, CD22, CD226, CD244, CD247, CD248, CD27, CD274, CD276, CD28, CD300A, CD300C, CD300E, CD300LB, CD300LD, CD300LF, CD300LG, CD302, CD320
4. CD33, CD34, CD38, CD3D, CD3E, CD3G, CD4, CD40, CD40LG, CD44, CD46, CD5, CD55, CD58, CD6, CD68, CD69, CD7, CD70, CD72, CD74, CD79A, CD79B, CD80, CD83, CD84, CD86, CD8A, CD8B, CD8B2, CD93, CD96, CD99, CD99L2, CDCP1, CDH1, CDH10, CDH11, CDH12, CDH15, CDH16, CDH17, CDH18, CDH19, CDH2, CDH20, CDH22, CDH23, CDH24, CDH26
5. CDH3, CDH4, CDH5, CDH6, CDH7, CDH8, CDH9, CDHR1, CDHR2, CDHR3, CDHR4, CDHR5, CDON, CEACAM1, CEACAM19, CEACAM20, CEACAM21, CEACAM3, CEACAM4, CEMIP2, CEND1, CHL1, CHODL, CLCA2, CLCA4, CLEC10A, CLEC12A, CLEC12B, CLEC14A, CLEC17A, CLEC1A, CLEC1B, CLEC2A, CLEC2B, CLEC2D, CLEC2L, CLEC4A, CLEC4C, CLEC4D, CLEC4E, CLEC4F, CLEC4G, CLEC4M, CLEC5A, CLEC6A, CLEC7A, CLEC9A, CLECL1P, CLIC3, CLIC5
6. CLIC6, CLMN, CLMP, CLSTN1, CLSTN2, CLSTN3, CLTRN, CNMD, CNST, CNTNAP1, CNTNAP2, CNTNAP3, CNTNAP3B, CNTNAP4, CNTNAP5, COL13A1, COL17A1, COL23A1, COL25A1, COLEC12, COMT, COMTD1, CORIN, CPD, CR1, CR2, CRB1, CRB2, CRB3, CRIM1, CRLF2, CRTAM, CSF1, CSF1R, CSF2RA, CSF2RB, CSF3R, CSMD1, CSMD2, CSPG4, CSPG5, CT83, CTLA4, CTXN1, CX3CL1, CXADR, CXCL16, CXorf66, CYB5D2, CYYR1
7. DAG1, DCBLD1, DCBLD2, DCC, DCHS1, DCHS2, DDR1, DDR2, DGCR2, DGKE, DLK1, DLK2, DLL1, DLL3, DLL4, DNAJC4, DNER, DPP10, DPP4, DPP6, DSC1, DSC2, DSC3, DSCAM, DSCAML1, DSG1, DSG2, DSG3, DSG4, ECE1, ECEL1, ECSCR, EDA, EDA2R, EDAR, EFCAB14, EFNB1, EFNB2, EFNB3, EGF, EGFR, ELAPOR1, ELAPOR2, ELFN1, ELFN2, EMB, EMCN, ENG, ENPEP, ENPP1
8. ENPP3, ENPP4, ENPP5, ENPP7, EPB41L3, EPCAM, EPGN, EPHA1, EPHA10, EPHA2, EPHA3, EPHA4, EPHA5, EPHA6, EPHA7, EPHA8, EPHB1, EPHB2, EPHB3, EPHB4, EPHB6, EPOR, ERBB2, ERBB3, ERBB4, EREG, ERMAP, ERVFC1, ERVFC1-1, ERVFRD-1, ERVK-18, ERVK-19, ERVK-21, ERVK-24, ERVK-25, ERVK-5, ERVK-6, ERVK-7, ERVK-9, ERVK11-1, ERVK13-1, ERVMER34-1, ERVPABLB-1, ERVS71-1, ERVV-1, ERVV-2, ERVW-1, ESAM, EVC, EVC2
9. EVI2A, EVI2B, F11R, F3, FAAH, FAM171A1, FAM171A2, FAM171B, FAM174A, FAM174B, FAM174C, FAM187A, FAM187B, FAM234A, FAP, FAS, FASLG, FAT1, FAT2, FAT3, FAT4, FCAMR, FCAR, FCER1A, FCER1G, FCER2, FCGR1A, FCGR1BP, FCGR2A, FCGR2B, FCGR2C, FCGR3A, FCGRT, FCMR, FCRL1, FCRL2, FCRL3, FCRL4, FCRL5, FCRL6, FER1L5, FGFR1, FGFR2, FGFR3, FGFR4, FGFRL1, FIBCD1, FIMP, FLRT1, FLRT2
10. FLRT3, FLT1, FLT3, FLT3LG, FLT4, FNDC10, FNDC4, FNDC5, FNDC9, FOLH1, FRAS1, FREM2, FRMD3, FRMD5, FRRS1L, FXYD1, FXYD2, FXYD3, FXYD4, FXYD5, FXYD6, FXYD6P3, FXYD7, GAPT, GDE1, GFRAL, GGT1, GGT3P, GGT5, GGT6, GGT7, GHR, GINM1, GLDN, GLIPR1, GLIPR1L2, GP1BA, GP1BB, GP2, GP5, GP6, GP9, GPA33, GRAMD1B, GRAMD1C, GUCY2C, GUCY2D, GUCY2F, GYPA, GYPB
11. GYPC, GYPE, HAVCR1, HAVCR2, HBEGF, HCST, HEG1, HEPACAM, HEPH, HEPHL1, HERVK, HFE, HHLA2, HIDE1, HLA-A, HLA-B, HLA-C, HLA-DMA, HLA-DMB, HLA-DOA, HLA-DOB, HLA-DPA1, HLA-DPB1, HLA-DQA1, HLA-DQA2, HLA-DQB1, HLA-DQB2, HLA-DRA, HLA-DRB1, HLA-DRB3, HLA-DRB4, HLA-DRB5, HLA-E, HLA-F, HLA-G, HLA-H, HPN, HS6ST1, ICAM1, ICAM2, ICAM3, ICAM4, ICAM5, ICOS, ICOSLG, IER3, IFNAR1, IFNAR2, IFNGR1, IFNGR2
12. IFNLR1, IGDCC3, IGDCC4, IGF1R, IGFLR1, IGHD, IGHM, IGSF11, IGSF23, IGSF3, IGSF5, IGSF6, IGSF8, IGSF9, IGSF9B, IL10RA, IL10RB, IL11RA, IL12RB1, IL12RB2, IL13RA1, IL13RA2, IL15RA, IL17RA, IL17RB, IL17RC, IL17RD, IL17RE, IL18R1, IL18RAP, IL1R1, IL1R2, IL1RAP, IL1RAPL1, IL1RAPL2, IL1RL1, IL1RL2, IL20RA, IL20RB, IL21R, IL22RA1, IL23R, IL27RA, IL2RA, IL2RB, IL2RG, IL31RA, IL3RA, IL4R, IL5RA
13. IL6R, IL6ST, IL7R, IL9R, ILDR1, IMPG2, INAFM1, INAFM2, INSR, INSRR, ISLR2, ITFG1, ITGA1, ITGA10, ITGA11, ITGA2, ITGA2B, ITGA3, ITGA4, ITGA5, ITGA6, ITGA7, ITGA8, ITGA9, ITGAD, ITGAE, ITGAL, ITGAM, ITGAV, ITGAX, ITGB1, ITGB2, ITGB3, ITGB4, ITGB5, ITGB6, ITGB7, ITGB8, ITM2A, ITM2C, ITPRIP, ITPRIPL1, ITPRIPL2, IZUMO1, IZUMO2, IZUMO3, JAG1, JAG2, JAM2, JAM3
14. JAML, JTB, KCNE1, KCNE2, KCNE3, KCNE4, KCNE5, KCT2, KDR, KEL, KIAA0319, KIAA0319L, KIAA1549L, KIAA2013, KIR2DL1, KIR2DL2, KIR2DL3, KIR2DL4, KIR2DL5A, KIR2DL5B, KIR2DS1, KIR2DS2, KIR2DS3, KIR2DS4, KIR2DS5, KIR3DL1, KIR3DL2, KIR3DL3, KIR3DS1, KIRREL1, KIRREL2, KIRREL3, KIT, KITLG, KL, KLB, KLRB1, KLRC1, KLRC2, KLRC3, KLRC4, KLRD1, KLRF1, KLRF2, KLRG1, KLRG2, KLRK1, KREMEN1, KREMEN2, L1CAM
15. LAG3, LAIR1, LAMP5, LAT, LAT2, LAX1, LAYN, LCT, LDLR, LDLRAD1, LDLRAD3, LEPR, LIFR, LILRA1, LILRA2, LILRA4, LILRA5, LILRA6, LILRB1, LILRB2, LILRB3, LILRB4, LILRB5, LIME1, LINGO1, LINGO2, LINGO3, LINGO4, LMTK3, LNPEP, LRCH4, LRFN1, LRFN2, LRFN3, LRFN4, LRFN5, LRIG1, LRIG2, LRIG3, LRIT2, LRIT3, LRP1, LRP10, LRP11, LRP12, LRP1B, LRP2, LRP3, LRP4, LRP5
16. LRP6, LRP8, LRRC15, LRRC19, LRRC25, LRRC26, LRRC32, LRRC37A, LRRC37A2, LRRC37A3, LRRC37B, LRRC38, LRRC4, LRRC4B, LRRC4C, LRRC52, LRRC53, LRRC55, LRRC70, LRRN1, LRRN2, LRRN3, LRRN4, LRRN4CL, LRRTM1, LRRTM2, LRRTM3, LRRTM4, LRTM1, LRTM2, LSMEM1, LSR, LTB, LTBR, LTK, LY6G6F, LY75, LY9, LYSMD3, LYSMD4, LYVE1, MADCAM1, MAG, MANSC1, MANSC4, MARCO, MCAM, MCEMP1, MEGF10, MEGF11
17. MEGF8, MEGF9, MEP1A, MEP1B, MERTK, MET, MFAP3, MFAP3L, MFRP, MGAM, MICA, MICB, MILR1, MINAR1, MME, MMEL1, MMP14, MMP15, MMP16, MMP23B, MMP24, MOG, MPIG6B, MPL, MPZ, MPZL1, MPZL2, MPZL3, MR1, MRAP, MRAP2, MRC1, MRC2, MSLNL, MSR1, MST1R, MTCL3, MUC1, MUC12, MUC13, MUC15, MUC17, MUC21, MUC22, MUC3A, MUC4, MUCL3, MUSK, MXRA7, MXRA8
18. NAALAD2, NAALADL1, NAALADL2, NCAM1, NCAM2, NCEH1, NCMAP, NCR1, NCR2, NCR3, NCR3LG1, NCSTN, NECTIN1, NECTIN2, NECTIN3, NECTIN4, NEO1, NETO1, NETO2, NFAM1, NFASC, NGFR, NLGN1, NLGN2, NLGN3, NLGN4X, NLGN4Y, NOTCH1, NOTCH2, NOTCH3, NOTCH4, NPHS1, NPHS2, NPR1, NPR2, NPR3, NPTN, NPTXR, NRAC, NRCAM, NRG1, NRG2, NRG3, NRG4, NRP1, NRP2, NRROS, NRXN1, NRXN2, NRXN3
19. NTRK1, NTRK2, NTRK3, NXPE2, OGFOD3, OLR1, OPALIN, OSMR, PAG1, PCDH1, PCDH10, PCDH11X, PCDH11Y, PCDH12, PCDH15, PCDH17, PCDH18, PCDH19, PCDH20, PCDH7, PCDH8, PCDH9, PCDHA1, PCDHA10, PCDHA11, PCDHA12, PCDHA13, PCDHA2, PCDHA3, PCDHA4, PCDHA5, PCDHA6, PCDHA7, PCDHA8, PCDHA9, PCDHAC1, PCDHAC2, PCDHB1, PCDHB10, PCDHB11, PCDHB12, PCDHB13, PCDHB14, PCDHB15, PCDHB16, PCDHB18P, PCDHB2, PCDHB3, PCDHB4, PCDHB5
20. PCDHB6, PCDHB7, PCDHB8, PCDHB9, PCDHGA1, PCDHGA10, PCDHGA11, PCDHGA12, PCDHGA2, PCDHGA3, PCDHGA4, PCDHGA5, PCDHGA6, PCDHGA7, PCDHGA8, PCDHGA9, PCDHGB1, PCDHGB2, PCDHGB3, PCDHGB4, PCDHGB5, PCDHGB6, PCDHGB7, PCDHGC3, PCDHGC4, PCDHGC5, PDCD1, PDCD1LG2, PDGFRA, PDGFRB, PDPN, PDZK1IP1, PEAR1, PECAM1, PHEX, PI16, PIANP, PIGR, PIK3IP1, PILRA, PILRB, PKHD1, PKHD1L1, PLA2R1, PLAAT4, PLB1, PLSCR1, PLSCR4, PLSCR5, PLVAP
21. PLXDC1, PLXDC2, PLXNA1, PLXNA2, PLXNA3, PLXNA4, PLXNB1, PLXNB2, PLXNB3, PLXNC1, PLXND1, PMEPA1, PODXL, PODXL2, PPP1R3A, PPP1R3F, PRCD, PRIMA1, PRLR, PROCR, PRR7, PRRG1, PRRG2, PRRG3, PRRG4, PRSS8, PRTG, PSENEN, PTCRA, PTK7, PTPRA, PTPRB, PTPRC, PTPRCAP, PTPRD, PTPRE, PTPRF, PTPRG, PTPRH, PTPRJ, PTPRK, PTPRM, PTPRN, PTPRO, PTPRQ, PTPRR, PTPRS, PTPRT, PTPRU, PTPRZ1
22. PVR, Q8N1Y9, Q9N2J8, Q9N2K0, QSOX2, RAET1E, RAET1G, RAMP1, RAMP2, RAMP3, RELL1, RELL2, RELT, RET, RGS9BP, RGSL1, RHEX, RNF130, RNF144A, RNF150, RNF43, ROBO1, ROBO2, ROBO3, ROBO4, ROR1, ROR2, ROS1, RTP1, RTP2, RTP3, RTP4, RTP5, RYK, SCARA5, SCARF1, SCARF2, SCART1, SCIMP, SCN1B, SCN2B, SCN3B, SCN4B, SDC1, SDC2, SDC3, SDC4, SDK1, SDK2, SECTM1
23. SEL1L2, SELE, SELL, SELP, SELPLG, SEMA4A, SEMA4B, SEMA4C, SEMA4D, SEMA4F, SEMA4G, SEMA5A, SEMA5B, SEMA6A, SEMA6B, SEMA6C, SEMA6D, SEMA7A, SERTM1, SEZ6, SGCA, SGCB, SGCD, SGCE, SGCG, SGCZ, SHISA4, SHISA6, SHISA7, SHISA8, SHISA9, SHISAL1, SI, SIGIRR, SIGLEC1, SIGLEC10, SIGLEC11, SIGLEC12, SIGLEC14, SIGLEC15, SIGLEC16, SIGLEC5, SIGLEC6, SIGLEC7, SIGLEC8, SIGLEC9, SIGLECL1, SIRPA, SIRPB1, SIRPB2
24. SIRPG, SIT1, SLAMF1, SLAMF6, SLAMF7, SLAMF8, SLAMF9, SLC27A6, SLC3A1, SLC3A2, SLC51B, SLITRK1, SLITRK2, SLITRK3, SLITRK4, SLITRK5, SLITRK6, SMAGP, SMIM1, SMIM10, SMIM11, SMIM23, SMIM24, SMIM3, SMIM43, SMIM7, SMIM9, SNORC, SNPH, SORCS2, SPINT1, SPINT2, SPN, ST14, STAB1, STAB2, STBD1, STOM, STOML3, STX2, STX3, STX4, STYK1, SUSD1, SUSD2, SUSD3, SUSD4, SUSD5, SUSD6, SYT15
25. TACSTD2, TARM1, TCTN2, TCTN3, TEK, TENM1, TENM2, TENM3, TENM4, TEX29, TFR2, TFRC, TGFA, TGFBR1, TGFBR2, TGFBR3, TGFBR3L, THBD, THSD1, THSD7A, THSD7B, THY1, TIE1, TIGIT, TIMD4, TLR1, TLR10, TLR2, TLR4, TLR5, TLR6, TMDD1, TMED1, TMEFF1, TMEFF2, TMEM106A, TMEM108, TMEM119, TMEM123, TMEM131L, TMEM132B, TMEM132C, TMEM132D, TMEM132E, TMEM154, TMEM190, TMEM210, TMEM213, TMEM219, TMEM25
26. TMEM273, TMEM30CP, TMEM81, TMEM89, TMEM92, TMIE, TMIGD1, TMIGD2, TMPRSS11A, TMPRSS11B, TMPRSS11D, TMPRSS11E, TMPRSS11F, TMPRSS12, TMPRSS13, TMPRSS15, TMPRSS2, TMPRSS4, TMPRSS5, TMPRSS6, TMPRSS7, TMPRSS9, TNF, TNFRSF10A, TNFRSF10B, TNFRSF10C, TNFRSF10D, TNFRSF11A, TNFRSF12A, TNFRSF13B, TNFRSF13C, TNFRSF14, TNFRSF17, TNFRSF18, TNFRSF19, TNFRSF1A, TNFRSF1B, TNFRSF21, TNFRSF25, TNFRSF4, TNFRSF8, TNFRSF9, TNFSF10, TNFSF11, TNFSF12, TNFSF13B, TNFSF14, TNFSF15, TNFSF18, TNFSF4
27. TNFSF8, TNFSF9, TP53I13, TPBG, TPBGL, TPO, TPSG1, TRA, TRABD, TRABD2A, TRABD2B, TRAC, TRAF3IP3, TRAT1, TRB, TRBC1, TRBC2, TRDC, TREM1, TREM2, TREML1, TREML2, TREML4, TRGC1, TRGC2, TRHDE, TRIL, TTMP, TXNDC15, TYRO3, TYROBP, UMODL1, UNC5A, UNC5B, UNC5C, UNC5CL, UNC5D, UPK2, UPK3BL1, UPK3BL2, USH2A, VAMP5, VASN, VCAM1, VLDLR, VSIG1, VSIG10, VSIG10L, VSIG10L2, VSIG2
28. VSIG4, VSIG8, VSIR, VSTM1, VSTM2B, VSTM4, VSTM5, VTCN1, XG, ZAN, ZNRF3, ZP1, ZP2, ZP3, ZP4, ZPLD1

Category: Plasma membrane